Relations of Homo sapiens SLC12A4 in Recon X, through Pathway Commons
Pathway Commons derived these pairs by rule from the database's reactions. Any PMIDs belong to those reactions, and may not test the pair.

SLC12A4 catalyses a step that follows the step catalysed by ADA [PMID 8663127, 10187864, 10347194, 10600773, 12381379, 12657561 and 2 more]; AKR1A1 [PMID 8663127, 10187864, 10347194, 10600773, 12009299, 12657561 and 2 more]; AKR1B1 [PMID 8663127, 10187864, 10347194, 10600773, 12009299, 12657561 and 2 more]; ALDH1A3 [PMID 5498429, 8663127, 10187864, 10347194, 10600773, 12657561 and 1 more]; ALDH3A1 [PMID 5498429, 8663127, 10187864, 10347194, 10600773, 12657561 and 1 more]; ALDH3B1 [PMID 5498429, 8663127, 10187864, 10347194, 10600773, 12657561 and 1 more]; ALDH3B2 [PMID 5498429, 8663127, 10187864, 10347194, 10600773, 12657561 and 1 more]; AMPD1 [PMID 1400401, 2345176, 8663127, 10187864, 10347194, 10600773 and 2 more]; AMPD2 [PMID 1400401, 2345176, 8663127, 10187864, 10347194, 10600773 and 2 more]; AMPD3 [PMID 1400401, 2345176, 8663127, 10187864, 10347194, 10600773 and 2 more]; AOC1 [PMID 2051998, 3111885, 7040832, 8663127, 8920635, 9119395 and 15 more]; AOC2 [PMID 4156831, 8255365, 8663127, 8920635, 9653080, 9924972 and 11 more]; AOC3 [PMID 2051998, 3111885, 4156831, 7040832, 8255365, 8663127 and 22 more]; ATP1A1 [PMID 2430951, 2477373, 2559024, 2838329, 8663127, 8798450 and 19 more]; ATP1A2 [PMID 2430951, 2477373, 2559024, 2838329, 8663127, 8798450 and 19 more]; ATP1A3 [PMID 2430951, 2477373, 2559024, 2838329, 8663127, 8798450 and 19 more]; ATP1A4 [PMID 2430951, 2477373, 2559024, 2838329, 8663127, 8798450 and 19 more]; ATP1B1 [PMID 2430951, 2477373, 2559024, 2838329, 8663127, 8798450 and 19 more]; ATP1B2 [PMID 2430951, 2477373, 2559024, 2838329, 8663127, 8798450 and 19 more]; ATP1B3 [PMID 2430951, 2477373, 2559024, 2838329, 8663127, 8798450 and 19 more]; ATP1B4 [PMID 8663127, 8833915, 9159180, 10187864, 10347194, 10456317 and 4 more]; ATP4A [PMID 1656976, 2160952, 7900835, 8045293, 8663127, 10187864 and 7 more]; ATP4B [PMID 1656976, 2160952, 7900835, 8045293, 8663127, 10187864 and 7 more]; CDA [PMID 7923172, 8001985, 8422236, 8663127, 10187864, 10347194 and 5 more]; CLTRN [PMID 8663127, 10187864, 10347194, 10600773, 12657561, 12739168 and 6 more].
SLC12A4 catalyses a step that follows the step catalysed by CTH [PMID 6461656, 8663127, 10187864, 10347194, 10600773, 10727430 and 3 more]; DCTD [PMID 7642519, 7685356, 8663127, 10187864, 10347194, 10600773 and 2 more]; FTCD [PMID 8663127, 10187864, 10347194, 10600773, 12657561, 14697341 and 1 more]; GDA [PMID 8663127, 10075721, 10187864, 10347194, 10600773, 12657561 and 1 more]; GMPR [PMID 8188226, 8663127, 10187864, 10347194, 10600773, 12009299 and 2 more]; GMPR2 [PMID 8188226, 8663127, 10187864, 10347194, 10600773, 12009299 and 2 more]; GNPDA1 [PMID 8663127, 9714720, 10187864, 10347194, 10600773, 12657561 and 1 more]; GNPDA2 [PMID 8663127, 9714720, 10187864, 10347194, 10600773, 12657561 and 1 more]; HAL [PMID 8530107, 8663127, 10187864, 10347194, 10600773, 12657561 and 1 more]; HIBCH [PMID 3888072, 8663127, 10187864, 10347194, 10600773, 12657561 and 1 more]; HMBS [PMID 2875434, 8663127, 10187864, 10347194, 10600773, 12657561 and 1 more]; IDH1 [PMID 319948, 894284, 3003502, 4436326, 5114531, 8663127 and 5 more]; IDH2 [PMID 319948, 894284, 3003502, 4436326, 5114531, 8663127 and 5 more]; LPO [PMID 8663127, 10187864, 10347194, 10600773, 10753880, 12657561 and 2 more]; MAOA [PMID 4156831, 8255365, 8663127, 8920635, 9653080, 9924972 and 11 more]; MAOB [PMID 4156831, 8255365, 8663127, 8920635, 9653080, 9924972 and 11 more]; PNPO [PMID 6380540, 8663127, 10187864, 10347194, 10600773, 12657561 and 1 more]; PRDX6 [PMID 8663127, 10187864, 10347194, 10600773, 10753880, 12657561 and 2 more]; RHBG [PMID 1417776, 8595899, 8663127, 10187864, 10347194, 10444453 and 7 more]; RPIA [PMID 6403048, 8663127, 10187864, 10347194, 10600773, 12072962 and 4 more]; RRM1 [PMID 1324004, 2206910, 8663127, 10187864, 10347194, 10600773 and 8 more]; RRM2 [PMID 1324004, 2206910, 8663127, 10187864, 10347194, 10600773 and 8 more]; RRM2B [PMID 1324004, 2206910, 8663127, 10187864, 10347194, 10600773 and 8 more]; SDS [PMID 8663127, 10187864, 10347194, 10600773, 12361482, 12657561 and 1 more]; SLC12A1 [PMID 7629105, 8640224, 8663127, 10187864, 10347194, 10600773 and 6 more].
SLC12A4 catalyses a step that follows the step catalysed by SLC12A3 [PMID 8528245, 8663127, 8670281, 8812482, 10187864, 10347194 and 6 more]; SLC12A5 [PMID 8663127, 10187864, 10347194, 10600773, 12657561, 12739168 and 1 more]; SLC12A6 [PMID 8663127, 10187864, 10347194, 10600773, 12657561, 12739168 and 1 more]; SLC12A7 [PMID 8663127, 10187864, 10347194, 10600773, 12657561, 12739168 and 1 more]; SLC1A1 [PMID 8663127, 10187864, 10347194, 10600773, 12657561, 12739168 and 2 more]; SLC1A2 [PMID 8663127, 10187864, 10347194, 10600773, 12657561, 12739168 and 2 more]; SLC1A6 [PMID 8663127, 10187864, 10347194, 10600773, 12657561, 12739168 and 2 more]; SLC1A7 [PMID 8663127, 10187864, 10347194, 10600773, 12657561, 12739168 and 2 more]; SLC24A2 [PMID 8663127, 9478004, 10187864, 10347194, 10484410, 10600773 and 7 more]; SLC24A3 [PMID 8663127, 9478004, 10187864, 10347194, 10484410, 10600773 and 7 more]; SLC26A4 [PMID 8663127, 10187864, 10347194, 10600773, 12657561, 12739168 and 2 more]; SLC4A1 [PMID 2594752, 3015590, 7506871, 7530501, 7683425, 7923606 and 20 more]; SLC4A10 [PMID 8663127, 10187864, 10347194, 10600773, 12657561, 12739168 and 2 more]; SLC4A2 [PMID 2594752, 3015590, 7506871, 7530501, 7683425, 7923606 and 20 more]; SLC4A8 [PMID 8663127, 10187864, 10347194, 10600773, 12657561, 12739168 and 2 more]; SLC4A9 [PMID 8663127, 10187864, 10347194, 10600773, 11302728, 12027221 and 4 more]; SLC6A14 [PMID 8663127, 10187864, 10347194, 10446133, 10600773, 12106695 and 6 more]; SLC6A20 [PMID 8663127, 10187864, 10347194, 10600773, 12657561, 12739168 and 6 more]; SLC6A4 [PMID 7681602, 8663127, 10187864, 10347194, 10600773, 12106695 and 7 more]; SLC6A5 [PMID 8183239, 8663127, 9845349, 10187864, 10347194, 10600773 and 7 more]; SLC6A6 [PMID 1324004, 2206910, 8010975, 8663127, 10187864, 10347194 and 11 more]; SLC7A9 [PMID 8663127, 10187864, 10347194, 10600773, 12657561, 12739168 and 2 more]; SLC9A1 [PMID 2536298, 2581505, 7631746, 8199403, 8595899, 8663127 and 7 more]; SLC9A2 [PMID 2536298, 2581505, 7631746, 8199403, 8595899, 8663127 and 7 more]; SLC9A3 [PMID 2536298, 2581505, 7631746, 8199403, 8595899, 8663127 and 7 more].
SLC12A4 catalyses a step that follows the step catalysed by SLC9A7 [PMID 8663127, 10187864, 10347194, 10600773, 11279194, 12657561 and 3 more]; SLC9A8 [PMID 8663127, 10187864, 10347194, 10600773, 11279194, 12657561 and 3 more].
SLC12A4 catalyses a step that precedes the step catalysed by AKR1A1 [PMID 8663127, 10187864, 10347194, 10600773, 12009299, 12657561 and 2 more]; AKR1B1 [PMID 8663127, 10187864, 10347194, 10600773, 12009299, 12657561 and 2 more]; ATP1A1 [PMID 2430951, 2477373, 2559024, 2838329, 8663127, 8798450 and 19 more]; ATP1A2 [PMID 2430951, 2477373, 2559024, 2838329, 8663127, 8798450 and 19 more]; ATP1A3 [PMID 2430951, 2477373, 2559024, 2838329, 8663127, 8798450 and 19 more]; ATP1A4 [PMID 2430951, 2477373, 2559024, 2838329, 8663127, 8798450 and 19 more]; ATP1B1 [PMID 2430951, 2477373, 2559024, 2838329, 8663127, 8798450 and 19 more]; ATP1B2 [PMID 2430951, 2477373, 2559024, 2838329, 8663127, 8798450 and 19 more]; ATP1B3 [PMID 2430951, 2477373, 2559024, 2838329, 8663127, 8798450 and 19 more]; ATP1B4 [PMID 8663127, 8833915, 9159180, 10187864, 10347194, 10456317 and 4 more]; ATP4A [PMID 1656976, 2160952, 7900835, 8045293, 8663127, 10187864 and 7 more]; ATP4B [PMID 1656976, 2160952, 7900835, 8045293, 8663127, 10187864 and 7 more]; CLTRN [PMID 8663127, 10187864, 10347194, 10600773, 12657561, 12739168 and 6 more]; CTPS1 [PMID 8663127, 10187864, 10347194, 10600773, 12657561, 121106695]; DCTD [PMID 7642519, 7685356, 8663127, 10187864, 10347194, 10600773 and 2 more]; GLUL [PMID 8663127, 10187864, 10347194, 10600773, 12657561, 121106695]; HIBCH [PMID 3888072, 8663127, 10187864, 10347194, 10600773, 12657561 and 1 more]; LGSN [PMID 8663127, 10187864, 10347194, 10600773, 12657561, 121106695]; LPO [PMID 8663127, 10187864, 10347194, 10600773, 10753880, 12657561 and 2 more]; PNPO [PMID 6380540, 8663127, 10187864, 10347194, 10600773, 12657561 and 1 more]; PRDX6 [PMID 8663127, 10187864, 10347194, 10600773, 10753880, 12657561 and 2 more]; RHBG [PMID 1417776, 8595899, 8663127, 10187864, 10347194, 10444453 and 7 more]; RPIA [PMID 6403048, 8663127, 10187864, 10347194, 10600773, 12072962 and 4 more]; RRM1 [PMID 1324004, 2206910, 8663127, 10187864, 10347194, 10600773 and 8 more]; RRM2 [PMID 1324004, 2206910, 8663127, 10187864, 10347194, 10600773 and 8 more].
SLC12A4 catalyses a step that precedes the step catalysed by RRM2B [PMID 1324004, 2206910, 8663127, 10187864, 10347194, 10600773 and 8 more]; SLC12A1 [PMID 7629105, 8640224, 8663127, 9355073, 9585600, 10187864 and 8 more]; SLC12A3 [PMID 8528245, 8663127, 8670281, 8812482, 10187864, 10347194 and 8 more]; SLC12A5 [PMID 8663127, 10187864, 10347194, 10600773, 12657561, 12739168 and 1 more]; SLC12A6 [PMID 8663127, 10187864, 10347194, 10600773, 12657561, 12739168 and 1 more]; SLC12A7 [PMID 8663127, 10187864, 10347194, 10600773, 12657561, 12739168 and 1 more]; SLC1A1 [PMID 8663127, 10187864, 10347194, 10600773, 12657561, 12739168 and 2 more]; SLC1A2 [PMID 8663127, 10187864, 10347194, 10600773, 12657561, 12739168 and 2 more]; SLC1A6 [PMID 8663127, 10187864, 10347194, 10600773, 12657561, 12739168 and 2 more]; SLC1A7 [PMID 8663127, 10187864, 10347194, 10600773, 12657561, 12739168 and 2 more]; SLC24A2 [PMID 8663127, 9478004, 10187864, 10347194, 10484410, 10600773 and 7 more]; SLC24A3 [PMID 8663127, 9478004, 10187864, 10347194, 10484410, 10600773 and 7 more]; SLC26A4 [PMID 8663127, 10187864, 10347194, 10600773, 12657561, 12739168 and 2 more]; SLC4A1 [PMID 2594752, 3015590, 7506871, 7530501, 7683425, 7923606 and 23 more]; SLC4A10 [PMID 8663127, 10187864, 10347194, 10600773, 12657561, 12739168 and 2 more]; SLC4A2 [PMID 2594752, 3015590, 7506871, 7530501, 7683425, 7923606 and 20 more]; SLC4A8 [PMID 8663127, 10187864, 10347194, 10600773, 12657561, 12739168 and 2 more]; SLC4A9 [PMID 8663127, 10187864, 10347194, 10600773, 11302728, 12027221 and 4 more]; SLC6A14 [PMID 8663127, 10187864, 10347194, 10446133, 10600773, 12106695 and 8 more]; SLC6A20 [PMID 8663127, 10187864, 10347194, 10600773, 12657561, 12739168 and 6 more]; SLC6A4 [PMID 7681602, 8663127, 10187864, 10347194, 10600773, 12106695 and 7 more]; SLC6A5 [PMID 8183239, 8663127, 9845349, 10187864, 10347194, 10600773 and 8 more]; SLC6A6 [PMID 1324004, 2206910, 8010975, 8663127, 10187864, 10347194 and 11 more]; SLC7A9 [PMID 8663127, 10187864, 10347194, 10600773, 12657561, 12739168 and 2 more]; SLC9A1 [PMID 2536298, 2581505, 7631746, 8199403, 8595899, 8663127 and 7 more].
SLC12A4 catalyses a step that precedes the step catalysed by SLC9A2 [PMID 2536298, 2581505, 7631746, 8199403, 8595899, 8663127 and 7 more]; SLC9A3 [PMID 2536298, 2581505, 7631746, 8199403, 8595899, 8663127 and 7 more]; SLC9A7 [PMID 8663127, 10187864, 10347194, 10600773, 11279194, 12657561 and 3 more]; SLC9A8 [PMID 8663127, 10187864, 10347194, 10600773, 11279194, 12657561 and 3 more].
SLC12A4 controls transport of the chemical ammonium [PMID 8663127, 10187864, 10347194, 10600773, 12657561, 121106695]; chloride [PMID 8663127, 10187864, 10347194, 10600773, 12106695, 12368912 and 3 more]; potassium(1+) [PMID 8663127, 10187864, 10347194, 10600773, 12106695, 12368912 and 3 more].